Pathway figure: Phytocannabinoid Compositions from Cannabis Act Synergistically with PARP1 Inhibitor against Ovarian Cancer Cells In Vitro and Affect the Wnt Signaling Pathway
Paper: Phytocannabinoid Compositions from Cannabis Act Synergistically with PARP1 Inhibitor against Ovarian Cancer Cells In Vitro and Affect the Wnt Signaling Pathway. Nurit Shalev, et al. Molecules. 2022 Nov;27(21):7523. PMC9653955, F13
Possible Homo sapiens genes, matched automatically to the figure's text: CTNNB1, DKK1, DVL2, F7, TRPV2, RAD51

Caption: A suggested, simplified model for F7 and niraparib activity in OC cells in relation to the Wnt pathway. F7, niraparib or niraparib+F7 treatments significantly reduced FZD4 and FZD1 expression. This activity for F7 was partially dependent on CB2 activation. The expression of Wnt was altered by the treatments. Treatment with F7 also increased DKK1 expression in one of the examined cell lines. DKK1 inhibited the dimerization of FZD (with LRP5/6 receptor, not shown), directly preventing FZD activation. As a possible result of the alterations of the canonical Wnt signaling pathway, mesenchymal phenotype was inhibited, DVL2 and RAD51 expression was reduced and cell apoptosis was induced. Wnt, wingless/int1; FZD, Frizzled; DKK, Dickkopf; DVL2, Dishevelled2; RAD51, recombinase Rad51; THC, Δ9–tetrahydrocannabinol; CBC, cannabichromene; CBG, cannabigerol; CBN, cannabinol. Created with BioRender.com (accessed on 12 October 2022).
